Organism: Thermus aquaticus Y51MC23
Source: RegPrecise 3
Regulator type: RNA regulatory element
Size: 2 genes in 1 operons
Method: comparative genomics reconstruction; positions are relative to the first gene's start codon

Regulated operons:
- metY-metX. Element: TCTTATCCAGAGCGG... at -242 (score 56.1). Genes: metY (TaqDRAFT_5358): O-acetylhomoserine sulfhydrylase (EC 2.5.1.49) / O-succinylhomoserine sulfhydrylase (EC 2.5.1.48); metX (TaqDRAFT_5359): Homoserine O-acetyltransferase (EC 2.3.1.31).

Regulon: SAM regulon
Biological process: Methionine biosynthesis
Effector: S-adenosylmethionine
Regulator family: RF00162
Regulog: SAM - Deinococcus-Thermus
